# MPZL2
Organism: Homo sapiens
Protein name: Myelin protein zero-like protein 2

Ligands in cell-cell communication lists:
- MFAP3L (Microfibrillar-associated protein 3-like): listed by Cellinker (via LIANA), NicheNet v2
- MPZL3 (Myelin protein zero-like protein 3): listed by Cellinker (via LIANA), NicheNet v2